Defective AVP does not bind AVPR2 and causes neurohypophyseal diabetes insipidus (NDI)

Organism: Homo sapiens
Source: Reactome R-HSA-9036092

Arginine vasopressin (AVP(20-28)) is a 9 amino-acid long signal peptide produced by cleavage of the precursor protein AVP in the hypothalamus. It mediates the reabsorption of water in the kidney and its synthesis and release are physiologically regulated by plasma osmolarity, blood pressure and/or blood volume. AVP(20-28) binds to vasopressin receptors AVPR1 and 2, located on the basolateral surface of the kidney collecting duct. This binding results in interaction of AVPRs with the G protein alpha-s. Following a cascade of downstream events, ultimately the water channel aquaporin 2 (AQP2) translocates from intracellular stores to the apical surface where it functions as the entry site for water reabsorption. When water balance is achieved, plasma levels of AVP(20-28) drop and AQP2 levels in the apical plasma membrane are decreased.
Mutations in AVP make it unavailable to its AVPRs in the kidney, resulting in dysregulation of water reabsorption. This can cause familial neurohypophyseal diabetes insipidus (FNDI), an autosomal dominant disorder characterised by persistent excessive thirst resulting in constant drinking (polydipsia) and passage of large volumes of urine (polyuria). In FNDI, the production and release of AVP from the posterior pituitary gland is impaired (Moeller et al. 2013).
PMID: 23360744

Parent pathway: SLC transporter disorders

Steps:

Reaction 1: Defective AVP mutants do not bind AVPR2
Failed reaction: it does not take place, and no products form. Normal inputs: AVPR2 [plasma membrane] + AVP mutants [extracellular region]
Arginine vasopressin (AVP(20-28)) is a 9 amino-acid long signal peptide produced by cleavage of the precursor protein AVP in the hypothalamus. It mediates the reabsorption of water in the kidney and its synthesis and release are physiologically regulated by plasma osmolarity, blood pressure and/or blood volume. Mutations in AVP make it unavailable to its receptor (AVPR2) in the kidney, resulting in dysregulation of water reabsorption. This can cause familial neurohypophyseal diabetes insipidus (FNDI), an autosomal dominant disorder characterised by persistent excessive thirst resulting in constant drinking (polydipsia) and passage of large volumes of urine (polyuria). In FNDI, the production and release of AVP from the posterior pituitary gland is impaired (Moeller et al. 2013). Mutations that cause FNDI include A1T, E47del, C67*, G23R, P7L, Y2H and V67A (Ito et al. 1993, Yuasa et al. 1993, Nagasaki et al. 1995, Heppner et al. 1998, Willcutts et al. 1999, Rittig et al. 2002, Christensen et al. 2004).
Where:
  AVP mutants = any of AVP A1T, AVP C67*, AVP E47del, AVP G23R, AVP P7L, AVP V67A, AVP Y2H
  AVP E47del: with Deletion of residues 47 to 47
PMID: 8514868, 12107248, 10369876, 9467595, 8103767, 14673472, 23360744, 7714110

Genes (2): AVP, AVPR2